Interaction network and co-expression analyses of Group A PP2Cs after salt treatments in BX (a) and FJ (b) and related genes in Arabidopsis
The core regulatory network of the abscisic acid pathway in banana: genome-wide identification and expression analyses during development, ripening, and abiotic stress. Wei Hu, et al. BMC Plant Biol. 2017;17:145. PMC5576091, Fig. 10

Interaction network and co-expression analyses of Group A PP2Cs after salt treatments in BX (a) and FJ (b) and related genes in Arabidopsis. The genes marked with red show upregulation (Log2 based fold change >1). The genes marked with green show downregulation (Log2 based fold change < −1)

Automatic matches of the figure's words to Homo sapiens gene names (unchecked): ABI2, SPINT2, PPM1A
